Srf: innate immunity interactions
Curated in InnateDB. Organism: Mus musculus.

EGR1 interacts with Srf (physical association; EGR1 dna). electrophoretic mobility supershift assay, myeloid progenitor cell, leukemia cell line, PMID 10806199
Egr1 interacts with Srf (physical association). unspecified method, PMID 2513479; chromatin immunoprecipitation assay, stem cell, embryo, PMID 19417216; chromatin immunoprecipitation assay, stem cell, embryo, PMID 15749018; electrophoretic mobility supershift assay, T cell, hybridoma cell line, PMID 12496415
Egr1 interacts with Srf (physical association; Egr1 dna). unspecified method, PMID 2513479; chromatin immunoprecipitation assay, stem cell, embryo, PMID 19417216; chromatin immunoprecipitation assay, stem cell, embryo, PMID 15749018; electrophoretic mobility supershift assay, T cell, hybridoma cell line, PMID 12496415